Candidate Homo sapiens genes, from OCR of the figure and alias matching: CASP6, CASP7, CASP9, CASP10, CASP8, CASP5, CASP3, CPZ, CASP1, TRPV1, CASP2, CASP14, CASP4, CASP12

Caption: Possible molecular pathways of TRPV1 channel activation on epilepsy in hippocampal neurons. Convulsions in epilepsy can results in augmented glutamate release, leading to Ca2+ uptake through NMDA receptor and TRP channels. Mitochondria were reported to accumulate Ca2+ provided cytosolic Ca2+ rises, thereby leading to depolarization of mitochondrial membranes. At the extreme, Ca2+ entry causes severe mitochondrial permeability transition or even the rupture of the mitochondrial membrane, substantial swelling of the mitochondria with rupture of the outer membrane and release of apoptosis-inducing factors such as caspase 3 and 9. Anandamide, capsaicin, resiniferatoxin, nitric oxide (NO) and reactive oxygen species (ROS) induce Ca2+ accumulation through desensitization of TRPV1 channels although pharmacological desensitization of TRPV1 channels through antagonists such as capsazepine (CPZ) and 5'-iodoresiniferatoxin (IRTX) contributes to an immediate reduction on neuronal excitability []. ROS enhance also spontaneous release of glutamate from presynaptic terminals onto neurons through TRPV1 channel activation. The molecular pathway may be a cause of epileptic seizures and the subject should urgently investigate.
Paper: TRPV1 Channel: A Potential Drug Target for Treating Epilepsy. Mustafa Nazıroğlu. Curr Neuropharmacol. 2015 Mar;13(2):239-247. PMC4598436, F1
Pathway figure: Possible molecular pathways of TRPV1 channel activation on epilepsy in hippocampal neurons
